A KEGG ortholog group

[Diseases]
  Diamond-Blackfan anemia (H00237)

[Functional classification]
  KEGG Orthology (KO) > Brite Hierarchies > Protein families: genetic information processing > Ribosome biogenesis
  Ribosome biogenesis > Eukaryotic type > Pre-40S particles > Export and cytoplasmic maturation factors

This ortholog is pre-rRNA-processing protein TSR2.
KEGG ortholog K14800
Symbol: TSR2

[Genes in model organisms]
  Homo sapiens (human): TSR2
  Mus musculus (house mouse): Tsr2
  Drosophila melanogaster (fruit fly): CG14543
  Caenorhabditis elegans (nematode): tsr-2
  Saccharomyces cerevisiae (budding yeast): TSR2
  Arabidopsis thaliana (thale cress): AT3G22510, AT5G27990
  Rattus norvegicus (rat): Tsr2
  Danio rerio (zebrafish): tsr2
  Schizosaccharomyces pombe (fission yeast): tsr2
  Oryza sativa japonica (Japanese rice): 4345991

[References]
  Peng WT et al. A panoramic view of yeast noncoding RNA processing. Cell 113:919-33 (2003) doi:10.1016/S0092-8674(03)00466-5
